# N(6),N(6),N(6)-trimethyl-L-lysine
Type: small molecule
Organism: Homo sapiens
Identifier: CHEBI:17311

Targets:
N(6),N(6),N(6)-trimethyl-L-lysine (small molecule) up-regulates the quantity of 3-hydroxy-N(6),N(6),N(6)-trimethyl-L-lysine (small molecule) as its precursor. PMID 11431483